Reaction: cysteate racemase
KEGG reaction R13701

Equation:
L-Cysteate <=> D-Cysteate

Pathways:
Cysteine and methionine metabolism (map00270)

Enzymes:
cysteate racemase (EC 5.1.1.26)

Orthologs:
cysteate racemase (cuyB, K29289)
